Phosphorylating CDK sites flanking the PM domain in Ste5
A Mechanism for Cell Cycle Regulation of MAP Kinase Signaling in a Yeast Differentiation Pathway. Shelly C. Strickfaden, et al. Cell. 2007 Feb 9;128(3):519-531. PMC1847584, Figure 7

Model for G1 CDK inhibition of Ste5 signalingAs cells pass Start, G1 CDK activity inhibits pheromone signaling by phosphorylating CDK sites flanking the PM domain in Ste5. The negatively-charged phosphates interfere with binding between the basic PM domain and the anionic phospholipid membrane.Ste5 serves as an integration point for both external and internal regulatory cues, which act through the Gβγ-binding domain and the membrane-binding domain.Far1 promotes pheromone arrest by inhibiting Cln/CDK activity, but Far1-independent arrest pathways also exist and are revealed when Ste5 signaling cannot be downregulated by Cln/CDK activity.

Automatic matches of the figure's words to Homo sapiens gene names (unchecked): CDK7, CDK6, CDK2, CDK5, CDKL3, CDK8, CDK18, CDK16, CDK11B, CDK4, CDK3, CDK19, CDK1, CDK10, CDK17, CDKL2, CDK9, CDK11A, CDK14, FAR1, CDKL5, CDK20, CDKL4, CDKL1, PDXP, CDK12, CDK15, CDK13
